Target: OBI1
Organism: Homo sapiens
Identifier: Q5W0B1
Protein name: ORC ubiquitin ligase 1

Regulation collected from pathway and interaction resources:
ATM (Serine-protein kinase ATM) acts on OBI1 [SPIKE; PMID 17525332]
ATR (Serine/threonine-protein kinase ATR) acts on OBI1 [SPIKE; PMID 18077418]
BIRC6+RPS27A complex activates OBI1 [SIGNOR; PMID 34199813]
BIRC6+UBA52 complex activates OBI1 [SIGNOR; PMID 34199813]
BIRC6+UBB complex activates OBI1 [SIGNOR; PMID 34199813]
BIRC6+UBC complex activates OBI1 [SIGNOR; PMID 34199813]
RPS27A+UBE2A complex activates OBI1 [SIGNOR; PMID 34199813]
RPS27A+UBE2B complex activates OBI1 [SIGNOR; PMID 34199813]
RPS27A+UBE2C complex activates OBI1 [SIGNOR; PMID 34199813]
RPS27A+UBE2D1 complex activates OBI1 [SIGNOR; PMID 34199813]
RPS27A+UBE2D2 complex activates OBI1 [SIGNOR; PMID 34199813]
RPS27A+UBE2D3 complex activates OBI1 [SIGNOR; PMID 34199813]
RPS27A+UBE2D4 complex activates OBI1 [SIGNOR; PMID 34199813]
RPS27A+UBE2E1 complex activates OBI1 [SIGNOR; PMID 34199813]
RPS27A+UBE2E2 complex activates OBI1 [SIGNOR; PMID 34199813]
RPS27A+UBE2E3 complex activates OBI1 [SIGNOR; PMID 34199813]
RPS27A+UBE2G1 complex activates OBI1 [SIGNOR; PMID 34199813]
RPS27A+UBE2G2 complex activates OBI1 [SIGNOR; PMID 34199813]
RPS27A+UBE2H complex activates OBI1 [SIGNOR; PMID 34199813]
RPS27A+UBE2I complex activates OBI1 [SIGNOR; PMID 34199813]
RPS27A+UBE2J1 complex activates OBI1 [SIGNOR; PMID 34199813]
RPS27A+UBE2J2 complex activates OBI1 [SIGNOR; PMID 34199813]
RPS27A+UBE2K complex activates OBI1 [SIGNOR; PMID 34199813]
RPS27A+UBE2L3 complex activates OBI1 [SIGNOR; PMID 34199813]
RPS27A+UBE2L5 complex activates OBI1 [SIGNOR; PMID 34199813]
RPS27A+UBE2L6 complex activates OBI1 [SIGNOR; PMID 34199813]
RPS27A+UBE2M complex activates OBI1 [SIGNOR; PMID 34199813]
RPS27A+UBE2N complex activates OBI1 [SIGNOR; PMID 34199813]
RPS27A+UBE2NL complex activates OBI1 [SIGNOR; PMID 34199813]
RPS27A+UBE2Q1 complex activates OBI1 [SIGNOR; PMID 34199813]
RPS27A+UBE2Q2 complex activates OBI1 [SIGNOR; PMID 34199813]
RPS27A+UBE2R2 complex activates OBI1 [SIGNOR; PMID 34199813]
RPS27A+UBE2S complex activates OBI1 [SIGNOR; PMID 34199813]
RPS27A+UBE2T complex activates OBI1 [SIGNOR; PMID 34199813]
RPS27A+UBE2U complex activates OBI1 [SIGNOR; PMID 34199813]
RPS27A+UBE2V1 complex activates OBI1 [SIGNOR; PMID 34199813]
RPS27A+UBE2V2 complex activates OBI1 [SIGNOR; PMID 34199813]
RPS27A+UBE2W complex activates OBI1 [SIGNOR; PMID 34199813]
RPS27A+UBE2Z complex activates OBI1 [SIGNOR; PMID 34199813]
UBA52+UBE2A complex activates OBI1 [SIGNOR; PMID 34199813]
UBA52+UBE2B complex activates OBI1 [SIGNOR; PMID 34199813]
UBA52+UBE2C complex activates OBI1 [SIGNOR; PMID 34199813]
UBA52+UBE2D1 complex activates OBI1 [SIGNOR; PMID 34199813]
UBA52+UBE2D2 complex activates OBI1 [SIGNOR; PMID 34199813]
UBA52+UBE2D3 complex activates OBI1 [SIGNOR; PMID 34199813]
UBA52+UBE2D4 complex activates OBI1 [SIGNOR; PMID 34199813]
UBA52+UBE2E1 complex activates OBI1 [SIGNOR; PMID 34199813]
UBA52+UBE2E2 complex activates OBI1 [SIGNOR; PMID 34199813]
UBA52+UBE2E3 complex activates OBI1 [SIGNOR; PMID 34199813]
UBA52+UBE2G1 complex activates OBI1 [SIGNOR; PMID 34199813]
UBA52+UBE2G2 complex activates OBI1 [SIGNOR; PMID 34199813]
UBA52+UBE2H complex activates OBI1 [SIGNOR; PMID 34199813]
UBA52+UBE2I complex activates OBI1 [SIGNOR; PMID 34199813]
UBA52+UBE2J1 complex activates OBI1 [SIGNOR; PMID 34199813]
UBA52+UBE2J2 complex activates OBI1 [SIGNOR; PMID 34199813]
UBA52+UBE2K complex activates OBI1 [SIGNOR; PMID 34199813]
UBA52+UBE2L3 complex activates OBI1 [SIGNOR; PMID 34199813]
UBA52+UBE2L5 complex activates OBI1 [SIGNOR; PMID 34199813]
UBA52+UBE2L6 complex activates OBI1 [SIGNOR; PMID 34199813]
UBA52+UBE2M complex activates OBI1 [SIGNOR; PMID 34199813]
UBA52+UBE2N complex activates OBI1 [SIGNOR; PMID 34199813]
UBA52+UBE2NL complex activates OBI1 [SIGNOR; PMID 34199813]
UBA52+UBE2Q1 complex activates OBI1 [SIGNOR; PMID 34199813]
UBA52+UBE2Q2 complex activates OBI1 [SIGNOR; PMID 34199813]
UBA52+UBE2R2 complex activates OBI1 [SIGNOR; PMID 34199813]
UBA52+UBE2S complex activates OBI1 [SIGNOR; PMID 34199813]
UBA52+UBE2T complex activates OBI1 [SIGNOR; PMID 34199813]
UBA52+UBE2U complex activates OBI1 [SIGNOR; PMID 34199813]
UBA52+UBE2V1 complex activates OBI1 [SIGNOR; PMID 34199813]
UBA52+UBE2V2 complex activates OBI1 [SIGNOR; PMID 34199813]
UBA52+UBE2W complex activates OBI1 [SIGNOR; PMID 34199813]
UBA52+UBE2Z complex activates OBI1 [SIGNOR; PMID 34199813]
UBB+UBE2A complex activates OBI1 [SIGNOR; PMID 34199813]
UBB+UBE2B complex activates OBI1 [SIGNOR; PMID 34199813]
UBB+UBE2C complex activates OBI1 [SIGNOR; PMID 34199813]
UBB+UBE2D1 complex activates OBI1 [SIGNOR; PMID 34199813]
UBB+UBE2D2 complex activates OBI1 [SIGNOR; PMID 34199813]
UBB+UBE2D3 complex activates OBI1 [SIGNOR; PMID 34199813]
UBB+UBE2D4 complex activates OBI1 [SIGNOR; PMID 34199813]
UBB+UBE2E1 complex activates OBI1 [SIGNOR; PMID 34199813]
UBB+UBE2E2 complex activates OBI1 [SIGNOR; PMID 34199813]
UBB+UBE2E3 complex activates OBI1 [SIGNOR; PMID 34199813]
UBB+UBE2G1 complex activates OBI1 [SIGNOR; PMID 34199813]
UBB+UBE2G2 complex activates OBI1 [SIGNOR; PMID 34199813]
UBB+UBE2H complex activates OBI1 [SIGNOR; PMID 34199813]
UBB+UBE2I complex activates OBI1 [SIGNOR; PMID 34199813]
UBB+UBE2J1 complex activates OBI1 [SIGNOR; PMID 34199813]
UBB+UBE2J2 complex activates OBI1 [SIGNOR; PMID 34199813]
UBB+UBE2K complex activates OBI1 [SIGNOR; PMID 34199813]
UBB+UBE2L3 complex activates OBI1 [SIGNOR; PMID 34199813]
UBB+UBE2L5 complex activates OBI1 [SIGNOR; PMID 34199813]
UBB+UBE2L6 complex activates OBI1 [SIGNOR; PMID 34199813]
UBB+UBE2M complex activates OBI1 [SIGNOR; PMID 34199813]
UBB+UBE2N complex activates OBI1 [SIGNOR; PMID 34199813]
UBB+UBE2NL complex activates OBI1 [SIGNOR; PMID 34199813]
UBB+UBE2Q1 complex activates OBI1 [SIGNOR; PMID 34199813]
UBB+UBE2Q2 complex activates OBI1 [SIGNOR; PMID 34199813]
UBB+UBE2R2 complex activates OBI1 [SIGNOR; PMID 34199813]
UBB+UBE2S complex activates OBI1 [SIGNOR; PMID 34199813]
UBB+UBE2T complex activates OBI1 [SIGNOR; PMID 34199813]
UBB+UBE2U complex activates OBI1 [SIGNOR; PMID 34199813]
UBB+UBE2V1 complex activates OBI1 [SIGNOR; PMID 34199813]
UBB+UBE2V2 complex activates OBI1 [SIGNOR; PMID 34199813]
UBB+UBE2W complex activates OBI1 [SIGNOR; PMID 34199813]
UBB+UBE2Z complex activates OBI1 [SIGNOR; PMID 34199813]
UBC+UBE2A complex activates OBI1 [SIGNOR; PMID 34199813]
UBC+UBE2B complex activates OBI1 [SIGNOR; PMID 34199813]
UBC+UBE2C complex activates OBI1 [SIGNOR; PMID 34199813]
UBC+UBE2D1 complex activates OBI1 [SIGNOR; PMID 34199813]
UBC+UBE2D2 complex activates OBI1 [SIGNOR; PMID 34199813]
UBC+UBE2D3 complex activates OBI1 [SIGNOR; PMID 34199813]
UBC+UBE2D4 complex activates OBI1 [SIGNOR; PMID 34199813]
UBC+UBE2E1 complex activates OBI1 [SIGNOR; PMID 34199813]
UBC+UBE2E2 complex activates OBI1 [SIGNOR; PMID 34199813]
UBC+UBE2E3 complex activates OBI1 [SIGNOR; PMID 34199813]
UBC+UBE2G1 complex activates OBI1 [SIGNOR; PMID 34199813]
UBC+UBE2G2 complex activates OBI1 [SIGNOR; PMID 34199813]
UBC+UBE2H complex activates OBI1 [SIGNOR; PMID 34199813]
UBC+UBE2I complex activates OBI1 [SIGNOR; PMID 34199813]
UBC+UBE2J1 complex activates OBI1 [SIGNOR; PMID 34199813]
UBC+UBE2J2 complex activates OBI1 [SIGNOR; PMID 34199813]
UBC+UBE2K complex activates OBI1 [SIGNOR; PMID 34199813]
UBC+UBE2L3 complex activates OBI1 [SIGNOR; PMID 34199813]
UBC+UBE2L5 complex activates OBI1 [SIGNOR; PMID 34199813]
UBC+UBE2L6 complex activates OBI1 [SIGNOR; PMID 34199813]
UBC+UBE2M complex activates OBI1 [SIGNOR; PMID 34199813]
UBC+UBE2N complex activates OBI1 [SIGNOR; PMID 34199813]
UBC+UBE2NL complex activates OBI1 [SIGNOR; PMID 34199813]
UBC+UBE2Q1 complex activates OBI1 [SIGNOR; PMID 34199813]
UBC+UBE2Q2 complex activates OBI1 [SIGNOR; PMID 34199813]
UBC+UBE2R2 complex activates OBI1 [SIGNOR; PMID 34199813]
UBC+UBE2S complex activates OBI1 [SIGNOR; PMID 34199813]
UBC+UBE2T complex activates OBI1 [SIGNOR; PMID 34199813]
UBC+UBE2U complex activates OBI1 [SIGNOR; PMID 34199813]
UBC+UBE2V1 complex activates OBI1 [SIGNOR; PMID 34199813]
UBC+UBE2V2 complex activates OBI1 [SIGNOR; PMID 34199813]
UBC+UBE2W complex activates OBI1 [SIGNOR; PMID 34199813]
UBC+UBE2Z complex activates OBI1 [SIGNOR; PMID 34199813]
FOXP3 (Forkhead box protein P3) regulates transcription of OBI1 [HTRIdb; PMID 20554955]
Binding partners, no direction known: CTNNA1 [SPIKE; PMID 20936779]

Intercellular roles and location: intracellular